RHEA:50448: prostaglandin G3 + AH2 = prostaglandin H3 + A + H2O

Left side:
- prostaglandin G3 [prostaglandin G3(1−)]: CHEBI:133133; formula C20H29O6, charge -1; SMILES CC/C=C\C[C@@H](/C=C/[C@@H]1[C@@H](C/C=C\CCCC(=O)[O-])[C@@H]2C[C@H]1OO2)OO
- AH2 [hydrogen donor]: CHEBI:17499; formula H2R, charge 0; SMILES [H]*[H]
Right side:
- prostaglandin H3 [prostaglandin H3(1−)]: CHEBI:133134; formula C20H29O5, charge -1; SMILES CC/C=C\C[C@H](O)/C=C/[C@@H]1[C@@H](C/C=C\CCCC(=O)[O-])[C@@H]2C[C@H]1OO2
- A [hydrogen acceptor]: CHEBI:13193; formula R, charge 0; SMILES *
- H2O [water]: CHEBI:15377; formula H2O, charge 0; SMILES O
Reaction SMILES (left to right): CC/C=C\C[C@@H](/C=C/[C@@H]1[C@@H](C/C=C\CCCC(=O)[O-])[C@@H]2C[C@H]1OO2)OO.[H]*[H]>>CC/C=C\C[C@H](O)/C=C/[C@@H]1[C@@H](C/C=C\CCCC(=O)[O-])[C@@H]2C[C@H]1OO2.*.[H]O[H]
Status: approved, chemically balanced.

Enzymes curated in Swiss-Prot (9 proteins, 9 organisms):
- Bos taurus (Bovine): PTGS2, Prostaglandin G/H synthase 2 (O62698; physiological direction left-to-right; by similarity)
- Cavia porcellus (Guinea pig): PTGS2, Prostaglandin G/H synthase 2 (P70682; physiological direction left-to-right; by similarity)
- Equus caballus (Horse): PTGS2, Prostaglandin G/H synthase 2 (O19183; physiological direction left-to-right; by similarity)
- Homo sapiens (Human): PTGS2, Prostaglandin G/H synthase 2 (P35354; physiological direction left-to-right; curator inference; PMID:19540099, PMID:17519235)
- Mus musculus (Mouse): Ptgs2, Prostaglandin G/H synthase 2 (Q05769; physiological direction left-to-right; by similarity)
- Neogale vison (American mink) (Mustela vison): PTGS2, Prostaglandin G/H synthase 2 (O62725; physiological direction left-to-right; by similarity)
- Oryctolagus cuniculus (Rabbit): PTGS2, Prostaglandin G/H synthase 2 (O02768; physiological direction left-to-right; by similarity)
- Ovis aries (Sheep): PTGS2, Prostaglandin G/H synthase 2 (P79208; physiological direction left-to-right; by similarity)
- Rattus norvegicus (Rat): Ptgs2, Prostaglandin G/H synthase 2 (P35355; physiological direction left-to-right; by similarity)

Literature: PMID:19540099, PMID:26771963
